Glycerophospholipid Metabolism in Escherichia coli 55989 (part 2 of 2)
Subsystem of iEC55989_1330, a genome-scale metabolic model of Escherichia coli 55989. It holds 246 reactions and 24 genes.

- 2-Acyl-sn-glycero-3-phosphoglycerol (n-C18:1) + ATP + Octadecenoate (n-C18:1) => AMP + Phosphatidylglycerol (dioctadec-11-enoyl, n-C18:1) + Diphosphate in the cytosol. 2-acyl-glycerophospho-glycerol acyltransferase (n-C18:1), encoded by aas [EC55989_3112]. MetaNetX MNXR94777.
- Acetol cytosol + H+ + NADH => (R)-Propane-1,2-diol + NAD+ in the cytosol. Aldose reductase (acetol), encoded by gldA [EC55989_4428]. MetaNetX MNXR95790.
- Glycerophosphoserine + H2O => Glycerol 3-phosphate + H+ + L-Serine in the cytosol. Glycerophosphodiester phosphodiesterase (Glycerophosphoserine) (EC 3.1.4.46), encoded by ugpQ [EC55989_3857]. Rhea 29877, 29875; MetaNetX MNXR100412.
- Glycerophosphoserine + H2O => Glycerol 3-phosphate + H+ + L-Serine in the periplasm. Glycerophosphodiester phosphodiesterase (Glycerophosphoserine) (EC 3.1.4.46), encoded by glpQ [EC55989_2488]. Rhea 29877, 29875; MetaNetX MNXR100412.
- Sn-Glycero-3-phospho-1-inositol + H2O => Glycerol 3-phosphate + H+ + Myo-Inositol in the cytosol. Glycerophosphodiester phosphodiesterase (Glycerophosphoinositol) (EC 3.1.4.44), encoded by ugpQ [EC55989_3857]. Rhea 16502, 16501; KEGG R01193; MetaNetX MNXR100414.
- Sn-Glycero-3-phospho-1-inositol + H2O => Glycerol 3-phosphate + H+ + Myo-Inositol in the periplasm. Glycerophosphodiester phosphodiesterase (Glycerophosphoinositol) (EC 3.1.4.44), encoded by glpQ [EC55989_2488]. Rhea 16502, 16501; KEGG R01193; MetaNetX MNXR100414.
- Sn-Glycero-3-phosphocholine + H2O => Choline + Glycerol 3-phosphate + H+ in the cytosol. Glycerophosphodiester phosphodiesterase (Glycerophosphocholine) (EC 3.1.4.46, 3.1.4.2), encoded by ugpQ [EC55989_3857]. Rhea 16061, 16063; KEGG R01030; MetaNetX MNXR100410.
- Sn-Glycero-3-phosphocholine + H2O => Choline + Glycerol 3-phosphate + H+ in the periplasm. Glycerophosphodiester phosphodiesterase (Glycerophosphocholine) (EC 3.1.4.46, 3.1.4.2), encoded by glpQ [EC55989_2488]. Rhea 16061, 16063; KEGG R01030; MetaNetX MNXR100410.
- 2-Acyl-sn-glycero-3-phosphoethanolamine (n-C14:1) + H2O => Sn-Glycero-3-phosphoethanolamine + H+ + Tetradecenoate (n-C14:1) in the cytosol. Lysophospholipase L2 (2-acylglycerophosphoethanolamine, n-C14:1), encoded by pldB [EC55989_4302]. MetaNetX MNXR101185.
- 2-Acyl-sn-glycero-3-phosphoethanolamine (n-C16:0) + H2O => Sn-Glycero-3-phosphoethanolamine + H+ + Hexadecanoate (n-C16:0) in the cytosol. Lysophospholipase L2 (2-acylglycerophosphoethanolamine, n-C16:0) (EC 3.1.1.5), encoded by pldB [EC55989_4302]. MetaNetX MNXR101186.
- 2-Acyl-sn-glycero-3-phosphoethanolamine (n-C16:1) + H2O => Sn-Glycero-3-phosphoethanolamine + H+ + Hexadecenoate (n-C16:1) in the cytosol. Lysophospholipase L2 (2-acylglycerophosphoethanolamine, n-C16:1), encoded by pldB [EC55989_4302]. MetaNetX MNXR101187.
- 2-Acyl-sn-glycero-3-phosphoethanolamine (n-C18:0) + H2O => Sn-Glycero-3-phosphoethanolamine + H+ + Octadecanoate (n-C18:0) in the cytosol. Lysophospholipase L2 (2-acylglycerophosphoethanolamine, n-C18:0) (EC 3.1.1.5), encoded by pldB [EC55989_4302]. MetaNetX MNXR101188.
- 2-Acyl-sn-glycero-3-phosphoethanolamine (n-C18:1) + H2O => Sn-Glycero-3-phosphoethanolamine + H+ + Octadecenoate (n-C18:1) in the cytosol. Lysophospholipase L2 (2-acylglycerophosphoethanolamine, n-C18:1), encoded by pldB [EC55989_4302]. MetaNetX MNXR101189.
- 2-Acyl-sn-glycero-3-phosphoglycerol (n-C12:0) + H2O => Dodecanoate (n-C12:0) + Glycerophosphoglycerol + H+ in the cytosol. Lysophospholipase L2 (2-acylglycerophosphoglycerol, n-C12:0), encoded by pldB [EC55989_4302]. MetaNetX MNXR101190.
- 2-Acyl-sn-glycero-3-phosphoglycerol (n-C14:0) + H2O => Glycerophosphoglycerol + H+ + Tetradecanoate (n-C14:0) in the cytosol. Lysophospholipase L2 (2-acylglycerophosphoglycerol, n-C14:0), encoded by pldB [EC55989_4302]. MetaNetX MNXR101191.
- 2-Acyl-sn-glycero-3-phosphoglycerol (n-C14:1) + H2O => Glycerophosphoglycerol + H+ + Tetradecenoate (n-C14:1) in the cytosol. Lysophospholipase L2 (2-acylglycerophosphoglycerol, n-C14:1), encoded by pldB [EC55989_4302]. MetaNetX MNXR101192.
- 2-Acyl-sn-glycero-3-phosphoglycerol (n-C16:0) + H2O => Glycerophosphoglycerol + H+ + Hexadecanoate (n-C16:0) in the cytosol. Lysophospholipase L2 (2-acylglycerophosphoglycerol, n-C16:0), encoded by pldB [EC55989_4302]. MetaNetX MNXR101193.
- 2-Acyl-sn-glycero-3-phosphoglycerol (n-C16:1) + H2O => Glycerophosphoglycerol + H+ + Hexadecenoate (n-C16:1) in the cytosol. Lysophospholipase L2 (2-acylglycerophosphoglycerol, n-C16:1), encoded by pldB [EC55989_4302]. MetaNetX MNXR101194.
- 2-Acyl-sn-glycero-3-phosphoglycerol (n-C18:0) + H2O => Glycerophosphoglycerol + H+ + Octadecanoate (n-C18:0) in the cytosol. Lysophospholipase L2 (2-acylglycerophosphoglycerol, n-C18:0), encoded by pldB [EC55989_4302]. MetaNetX MNXR101195.
- 2-Acyl-sn-glycero-3-phosphoglycerol (n-C18:1) + H2O => Glycerophosphoglycerol + H+ + Octadecenoate (n-C18:1) in the cytosol. Lysophospholipase L2 (2-acylglycerophosphoglycerol, n-C18:1), encoded by pldB [EC55989_4302]. MetaNetX MNXR101196.
- 2-dodecanoyl-sn-glycerol 3-phosphate + H2O => Dodecanoate (n-C12:0) + Glycerol 3-phosphate + 2 H+ in the cytosol. Lysophospholipase L2 (2-acylglycerophosphotidate, n-C12:0) (EC 3.1.1.5), encoded by pldB [EC55989_4302]. MetaNetX MNXR101162.
- 2-tetradecanoyl-sn-glycerol 3-phosphate + H2O => Glycerol 3-phosphate + 2 H+ + Tetradecanoate (n-C14:0) in the cytosol. Lysophospholipase L2 (2-acylglycerophosphotidate, n-C14:0) (EC 3.1.1.5), encoded by pldB [EC55989_4302]. MetaNetX MNXR101163.
- 2-tetradec-7-enoyl-sn-glycerol 3-phosphate + H2O => Glycerol 3-phosphate + 2 H+ + Tetradecenoate (n-C14:1) in the cytosol. Lysophospholipase L2 (2-acylglycerophosphotidate, n-C14:1) (EC 3.1.1.5), encoded by pldB [EC55989_4302]. MetaNetX MNXR101164.
- 2-hexadecanoyl-sn-glycerol 3-phosphate + H2O => Glycerol 3-phosphate + 2 H+ + Hexadecanoate (n-C16:0) in the cytosol. Lysophospholipase L2 (2-acylglycerophosphotidate, n-C16:0) (EC 3.1.1.5), encoded by pldB [EC55989_4302]. MetaNetX MNXR101165.
- 2-hexadec-9-enoyl-sn-glycerol 3-phosphate + H2O => Glycerol 3-phosphate + 2 H+ + Hexadecenoate (n-C16:1) in the cytosol. Lysophospholipase L2 (2-acylglycerophosphotidate, n-C16:1), encoded by pldB [EC55989_4302]. MetaNetX MNXR101166.
- 2-octadecanoyl-sn-glycerol 3-phosphate + H2O => Glycerol 3-phosphate + 2 H+ + Octadecanoate (n-C18:0) in the cytosol. Lysophospholipase L2 (2-acylglycerophosphotidate, n-C18:0) (EC 3.1.1.5), encoded by pldB [EC55989_4302]. MetaNetX MNXR101167.
- 2-octadec-11-enoyl-sn-glycerol 3-phosphate + H2O => Glycerol 3-phosphate + 2 H+ + Octadecenoate (n-C18:1) in the cytosol. Lysophospholipase L2 (2-acylglycerophosphotidate, n-C18:1), encoded by pldB [EC55989_4302]. MetaNetX MNXR101168.
- 2-Acyl-sn-glycero-3-phosphoethanolamine (n-C12:0) + H2O => Dodecanoate (n-C12:0) + Sn-Glycero-3-phosphoethanolamine + H+ in the cytosol. Lysophospholipase L2 (2-acylglycerophosphoethanolamine, n-C12:0), encoded by pldB [EC55989_4302]. MetaNetX MNXR101183.
- 2-Acyl-sn-glycero-3-phosphoethanolamine (n-C14:0) + H2O => Sn-Glycero-3-phosphoethanolamine + H+ + Tetradecanoate (n-C14:0) in the cytosol. Lysophospholipase L2 (2-acylglycerophosphoethanolamine, n-C14:0), encoded by pldB [EC55989_4302]. MetaNetX MNXR101184.
- H2O + Phosphatidylglycerophosphate (didodecanoyl, n-C12:0) => Phosphatidylglycerol (didodecanoyl, n-C12:0) + Phosphate in the periplasm. Phosphatidylglycerol phosphate phosphatase (periplasm, n-C14:0) (EC 3.1.3.27), encoded by pgpA [EC55989_0428] or pgpB [EC55989_1439]. MetaNetX MNXR102560.
- 2 Phosphatidylglycerol (didodecanoyl, n-C12:0) <=> Cardiolipin (tetradodecanoyl, n-C12:0) + Glycerol in the periplasm. Cardiolipin synthase (periplasmic, n-C12:0), encoded by ybhO [EC55989_0833] or cls [EC55989_1346]. MetaNetX MNXR96781.
- Cardiolipin (tetradodecanoyl, n-C12:0) + H2O => H+ + 1,2-didodecanoyl-sn-glycerol 3-phosphate + Phosphatidylglycerol (didodecanoyl, n-C12:0) in the periplasm. Cardiolipin hydrolase (periplasm, n-C12:0), no gene assigned. MetaNetX MNXR96774.
- H2O + 1,2-didodecanoyl-sn-glycerol 3-phosphate => 1,2-Diacyl-sn-glycerol (didodecanoyl, n-C12:0) + Phosphate in the periplasm. Phosphatidate phosphatase (periplasmic, n-C12:0), encoded by pgpB [EC55989_1439]. MetaNetX MNXR102347.
- H2O + 1,2-didodecanoyl-sn-glycerol 3-phosphate => 1-dodecanoyl-sn-glycerol 3-phosphate + Dodecanoate (n-C12:0) + H+ in the periplasm. Phospholipase A2 (phosphatidate, n-C12:0) (periplasm) (EC 3.1.1.4), encoded by pldA [EC55989_4298]. MetaNetX MNXR102989.
- 1-dodecanoyl-sn-glycerol 3-phosphate + H2O => Dodecanoate (n-C12:0) + Glycerol 3-phosphate + H+ in the periplasm. Lysophospholipase L1 (2-acylglycerophosphotidate, n-C12:0) (periplasm) (EC 3.1.1.5), encoded by tesA [EC55989_0507]. MetaNetX MNXR101141.
- H2O + 1,2-didodecanoyl-sn-glycerol 3-phosphate => 2-dodecanoyl-sn-glycerol 3-phosphate + Dodecanoate (n-C12:0) in the periplasm. Phospholipase A1 (phosphatidate, n-C12:0) (periplasm) (EC 3.1.1.32), encoded by pldA [EC55989_4298]. MetaNetX MNXR102967.
- H2O + Phosphatidylglycerol (didodecanoyl, n-C12:0) => 2-Acyl-sn-glycero-3-phosphoglycerol (n-C12:0) + Dodecanoate (n-C12:0) + H+ in the periplasm. Phospholipase A1 (phosphatidylglycerol, n-C12:0) (periplasm), encoded by pldA [EC55989_4298]. MetaNetX MNXR102981.
- H2O + Phosphatidylglycerol (didodecanoyl, n-C12:0) => 1-Acyl-sn-glycero-3-phosphoglycerol (n-C12:0) + Dodecanoate (n-C12:0) + H+ in the periplasm. Phospholipase A2 (phosphatidylglycerol, n-C12:0) (periplasm), encoded by pldA [EC55989_4298]. MetaNetX MNXR103003.
- 1-Acyl-sn-glycero-3-phosphoglycerol (n-C12:0) + H2O => Dodecanoate (n-C12:0) + Glycerophosphoglycerol + H+ in the periplasm. Lysophospholipase L1 (2-acylglycerophosphoglycerol, n-C12:0) (periplasm), encoded by tesA [EC55989_0507]. MetaNetX MNXR101155.
- Glycerophosphoglycerol + H2O => Glycerol 3-phosphate + Glycerol + H+ in the periplasm. Glycerophosphodiester phosphodiesterase (Glycerophosphoglycerol) (EC 3.1.4.46), encoded by glpQ [EC55989_2488]. MetaNetX MNXR100413.
- 2 Phosphatidylglycerol (dihexadecanoyl, n-C16:0) <=> Cardiolipin (tetrahexadecanoyl, n-C16:0) + Glycerol in the periplasm. Cardiolipin synthase (periplasmic, n-C16:0), encoded by ybhO [EC55989_0833] or cls [EC55989_1346]. MetaNetX MNXR96784.
- Cardiolipin (tetrahexadecanoyl, n-C16:0) + H2O => H+ + 1,2-dihexadecanoyl-sn-glycerol 3-phosphate + Phosphatidylglycerol (dihexadecanoyl, n-C16:0) in the periplasm. Cardiolipin hydrolase (periplasm, n-C16:0), no gene assigned. MetaNetX MNXR96777.
- H2O + 1,2-dihexadecanoyl-sn-glycerol 3-phosphate => 1,2-Diacyl-sn-glycerol (dihexadecanoyl, n-C16:0) + Phosphate in the periplasm. Phosphatidate phosphatase (periplasmic, n-C16:0) (EC 3.1.3.4), encoded by pgpB [EC55989_1439]. MetaNetX MNXR102350.
- H2O + 1,2-dihexadecanoyl-sn-glycerol 3-phosphate => 1-hexadecanoyl-sn-glycerol 3-phosphate + H+ + Hexadecanoate (n-C16:0) in the periplasm. Phospholipase A2 (phosphatidate, n-C16:0) (periplasm) (EC 3.1.1.4), encoded by pldA [EC55989_4298]. MetaNetX MNXR102992.
- 1-hexadecanoyl-sn-glycerol 3-phosphate + H2O => Glycerol 3-phosphate + H+ + Hexadecanoate (n-C16:0) in the periplasm. Lysophospholipase L1 (2-acylglycerophosphotidate, n-C16:0) (periplasm) (EC 3.1.1.5), encoded by tesA [EC55989_0507]. MetaNetX MNXR101144.
- H2O + 1,2-dihexadecanoyl-sn-glycerol 3-phosphate => 2-hexadecanoyl-sn-glycerol 3-phosphate + Hexadecanoate (n-C16:0) in the periplasm. Phospholipase A1 (phosphatidate, n-C16:0) (periplasm) (EC 3.1.1.32), encoded by pldA [EC55989_4298]. MetaNetX MNXR102970.
- H2O + Phosphatidylglycerol (dihexadecanoyl, n-C16:0) => 2-Acyl-sn-glycero-3-phosphoglycerol (n-C16:0) + H+ + Hexadecanoate (n-C16:0) in the periplasm. Phospholipase A1 (phosphatidylglycerol, n-C16:0) (periplasm), encoded by pldA [EC55989_4298]. MetaNetX MNXR102984.
- H2O + Phosphatidylglycerol (dihexadecanoyl, n-C16:0) => 1-Acyl-sn-glycero-3-phosphoglycerol (n-C16:0) + H+ + Hexadecanoate (n-C16:0) in the periplasm. Phospholipase A2 (phosphatidylglycerol, n-C16:0) (periplasm), encoded by pldA [EC55989_4298]. MetaNetX MNXR103006.
- 1-Acyl-sn-glycero-3-phosphoglycerol (n-C16:0) + H2O => Glycerophosphoglycerol + H+ + Hexadecanoate (n-C16:0) in the periplasm. Lysophospholipase L1 (2-acylglycerophosphoglycerol, n-C16:0) (periplasm), encoded by tesA [EC55989_0507]. MetaNetX MNXR101158.
- 2 Phosphatidylglycerol (ditetradecanoyl, n-C14:0) <=> Cardiolipin (tetratetradecanoyl, n-C14:0) + Glycerol in the periplasm. Cardiolipin synthase (periplasmic, n-C14:0), encoded by cls [EC55989_1346] or ybhO [EC55989_0833]. MetaNetX MNXR96782.
- Cardiolipin (tetratetradecanoyl, n-C14:0) + H2O => H+ + 1,2-ditetradecanoyl-sn-glycerol 3-phosphate + Phosphatidylglycerol (ditetradecanoyl, n-C14:0) in the periplasm. Cardiolipin hydrolase (periplasm, n-C14:0), no gene assigned. MetaNetX MNXR96775.
- H2O + 1,2-ditetradecanoyl-sn-glycerol 3-phosphate => 1,2-Diacyl-sn-glycerol (ditetradecanoyl, n-C14:0) + Phosphate in the periplasm. Phosphatidate phosphatase (periplasmic, n-C14:0), encoded by pgpB [EC55989_1439]. MetaNetX MNXR102348.
- H2O + 1,2-ditetradecanoyl-sn-glycerol 3-phosphate => 1-tetradecanoyl-sn-glycerol 3-phosphate + H+ + Tetradecanoate (n-C14:0) in the periplasm. Phospholipase A2 (phosphatidate, n-C14:0) (periplasm) (EC 3.1.1.4), encoded by pldA [EC55989_4298]. MetaNetX MNXR102990.
- 1-tetradecanoyl-sn-glycerol 3-phosphate + H2O => Glycerol 3-phosphate + H+ + Tetradecanoate (n-C14:0) in the periplasm. Lysophospholipase L1 (2-acylglycerophosphotidate, n-C14:0) (periplasm) (EC 3.1.1.5), encoded by tesA [EC55989_0507]. MetaNetX MNXR101142.
- H2O + 1,2-ditetradecanoyl-sn-glycerol 3-phosphate => 2-tetradecanoyl-sn-glycerol 3-phosphate + Tetradecanoate (n-C14:0) in the periplasm. Phospholipase A1 (phosphatidate, n-C14:0) (periplasm) (EC 3.1.1.32), encoded by pldA [EC55989_4298]. MetaNetX MNXR102968.
- H2O + Phosphatidylglycerol (ditetradecanoyl, n-C14:0) => 2-Acyl-sn-glycero-3-phosphoglycerol (n-C14:0) + H+ + Tetradecanoate (n-C14:0) in the periplasm. Phospholipase A1 (phosphatidylglycerol, n-C14:0) (periplasm), encoded by pldA [EC55989_4298]. MetaNetX MNXR102982.
- H2O + Phosphatidylglycerol (ditetradecanoyl, n-C14:0) => 1-Acyl-sn-glycero-3-phosphoglycerol (n-C14:0) + H+ + Tetradecanoate (n-C14:0) in the periplasm. Phospholipase A2 (phosphatidylglycerol, n-C14:0) (periplasm), encoded by pldA [EC55989_4298]. MetaNetX MNXR103004.
- 1-Acyl-sn-glycero-3-phosphoglycerol (n-C14:0) + H2O => Glycerophosphoglycerol + H+ + Tetradecanoate (n-C14:0) in the periplasm. Lysophospholipase L1 (2-acylglycerophosphoglycerol, n-C14:0) (periplasm), encoded by tesA [EC55989_0507]. MetaNetX MNXR101156.
- 2 Phosphatidylglycerol (ditetradec-7-enoyl, n-C14:1) <=> Cardiolipin (tetratetradec-7-enoyl, n-C14:1) + Glycerol in the periplasm. Cardiolipin synthase (periplasmic, n-C14:1), encoded by ybhO [EC55989_0833] or cls [EC55989_1346]. MetaNetX MNXR96783.
- Cardiolipin (tetratetradec-7-enoyl, n-C14:1) + H2O => H+ + 1,2-ditetradec-7-enoyl-sn-glycerol 3-phosphate + Phosphatidylglycerol (ditetradec-7-enoyl, n-C14:1) in the periplasm. Cardiolipin hydrolase (periplasm, n-C14:1), no gene assigned. MetaNetX MNXR96776.
- H2O + 1,2-ditetradec-7-enoyl-sn-glycerol 3-phosphate => 1,2-Diacyl-sn-glycerol (ditetradec-7-enoyl, n-C14:1) + Phosphate in the periplasm. Phosphatidate phosphatase (periplasmic, n-C14:1), encoded by pgpB [EC55989_1439]. MetaNetX MNXR102349.
- H2O + 1,2-ditetradec-7-enoyl-sn-glycerol 3-phosphate => 1-tetradec-7-enoyl-sn-glycerol 3-phosphate + H+ + Tetradecenoate (n-C14:1) in the periplasm. Phospholipase A2 (phosphatidate, n-C14:1) (periplasm) (EC 3.1.1.4), encoded by pldA [EC55989_4298]. MetaNetX MNXR102991.
- 1-tetradec-7-enoyl-sn-glycerol 3-phosphate + H2O => Glycerol 3-phosphate + H+ + Tetradecenoate (n-C14:1) in the periplasm. Lysophospholipase L1 (2-acylglycerophosphotidate, n-C14:1) (periplasm) (EC 3.1.1.5), encoded by tesA [EC55989_0507]. MetaNetX MNXR101143.
- H2O + 1,2-ditetradec-7-enoyl-sn-glycerol 3-phosphate => 2-tetradec-7-enoyl-sn-glycerol 3-phosphate + Tetradecenoate (n-C14:1) in the periplasm. Phospholipase A1 (phosphatidate, n-C14:1) (periplasm) (EC 3.1.1.32), encoded by pldA [EC55989_4298]. MetaNetX MNXR102969.
- H2O + Phosphatidylglycerol (ditetradec-7-enoyl, n-C14:1) => 2-Acyl-sn-glycero-3-phosphoglycerol (n-C14:1) + H+ + Tetradecenoate (n-C14:1) in the periplasm. Phospholipase A1 (phosphatidylglycerol, n-C14:1) (periplasm), encoded by pldA [EC55989_4298]. MetaNetX MNXR102983.
- H2O + Phosphatidylglycerol (ditetradec-7-enoyl, n-C14:1) => 1-Acyl-sn-glycero-3-phosphoglycerol (n-C14:1) + H+ + Tetradecenoate (n-C14:1) in the periplasm. Phospholipase A2 (phosphatidylglycerol, n-C14:1) (periplasm), encoded by pldA [EC55989_4298]. MetaNetX MNXR103005.
- 1-Acyl-sn-glycero-3-phosphoglycerol (n-C14:1) + H2O => Glycerophosphoglycerol + H+ + Tetradecenoate (n-C14:1) in the periplasm. Lysophospholipase L1 (2-acylglycerophosphoglycerol, n-C14:1) (periplasm), encoded by tesA [EC55989_0507]. MetaNetX MNXR101157.
- 2 Phosphatidylglycerol (dihexadec-9-enoyl, n-C16:1) <=> Cardiolipin (tetrahexadec-9-enoyl, n-C16:1) + Glycerol in the periplasm. Cardiolipin synthase (periplasmic, n-C16:1), encoded by cls [EC55989_1346] or ybhO [EC55989_0833]. MetaNetX MNXR96786.
- Cardiolipin (tetrahexadec-9-enoyl, n-C16:1) + H2O => H+ + 1,2-dihexadec-9-enoyl-sn-glycerol 3-phosphate + Phosphatidylglycerol (dihexadec-9-enoyl, n-C16:1) in the periplasm. Cardiolipin hydrolase (periplasm, n-C16:1), no gene assigned. MetaNetX MNXR96778.
- H2O + 1,2-dihexadec-9-enoyl-sn-glycerol 3-phosphate => 1,2-Diacyl-sn-glycerol (dihexadec-9-enoyl, n-C16:1) + Phosphate in the periplasm. Phosphatidate phosphatase (periplasmic, n-C16:1), encoded by pgpB [EC55989_1439]. MetaNetX MNXR102353.
- H2O + 1,2-dihexadec-9-enoyl-sn-glycerol 3-phosphate => 1-hexadec-9-enoyl-sn-glycerol 3-phosphate + H+ + Hexadecenoate (n-C16:1) in the periplasm. Phospholipase A2 (phosphatidate, n-C16:1) (periplasm), encoded by pldA [EC55989_4298]. MetaNetX MNXR102993.
- 1-hexadec-9-enoyl-sn-glycerol 3-phosphate + H2O => Glycerol 3-phosphate + H+ + Hexadecenoate (n-C16:1) in the periplasm. Lysophospholipase L1 (2-acylglycerophosphotidate, n-C16:1) (periplasm), encoded by tesA [EC55989_0507]. MetaNetX MNXR101145.
- H2O + 1,2-dihexadec-9-enoyl-sn-glycerol 3-phosphate => 2-hexadec-9-enoyl-sn-glycerol 3-phosphate + Hexadecenoate (n-C16:1) in the periplasm. Phospholipase A1 (phosphatidate, n-C16:1) (periplasm), encoded by pldA [EC55989_4298]. MetaNetX MNXR102971.
- H2O + Phosphatidylglycerol (dihexadec-9-enoyl, n-C16:1) => 2-Acyl-sn-glycero-3-phosphoglycerol (n-C16:1) + H+ + Hexadecenoate (n-C16:1) in the periplasm. Phospholipase A1 (phosphatidylglycerol, n-C16:1) (periplasm), encoded by pldA [EC55989_4298]. MetaNetX MNXR102985.
- H2O + Phosphatidylglycerol (dihexadec-9-enoyl, n-C16:1) => 1-Acyl-sn-glycero-3-phosphoglycerol (n-C16:1) + H+ + Hexadecenoate (n-C16:1) in the periplasm. Phospholipase A2 (phosphatidylglycerol, n-C16:1) (periplasm), encoded by pldA [EC55989_4298]. MetaNetX MNXR103007.
- 1-Acyl-sn-glycero-3-phosphoglycerol (n-C16:1) + H2O => Glycerophosphoglycerol + H+ + Hexadecenoate (n-C16:1) in the periplasm. Lysophospholipase L1 (2-acylglycerophosphoglycerol, n-C16:1) (periplasm), encoded by tesA [EC55989_0507]. MetaNetX MNXR101159.
- 2 Phosphatidylglycerol (dioctadecanoyl, n-C18:0) <=> Cardiolipin (tetraoctadecanoyl, n-C18:0) + Glycerol in the periplasm. Cardiolipin synthase (periplasmic, n-C18:0), encoded by ybhO [EC55989_0833] or cls [EC55989_1346]. MetaNetX MNXR96787.
- Cardiolipin (tetraoctadecanoyl, n-C18:0) + H2O => H+ + 1,2-dioctadecanoyl-sn-glycerol 3-phosphate + Phosphatidylglycerol (dioctadecanoyl, n-C18:0) in the periplasm. Cardiolipin hydrolase (periplasm, n-C18:0), no gene assigned. MetaNetX MNXR96779.
- H2O + 1,2-dioctadecanoyl-sn-glycerol 3-phosphate => 1,2-Diacyl-sn-glycerol (dioctadecanoyl, n-C18:0) + Phosphate in the periplasm. Phosphatidate phosphatase (periplasmic, n-C18:0), encoded by pgpB [EC55989_1439]. MetaNetX MNXR102354.
- H2O + 1,2-dioctadecanoyl-sn-glycerol 3-phosphate => 1-octadecanoyl-sn-glycerol 3-phosphate + H+ + Octadecanoate (n-C18:0) in the periplasm. Phospholipase A2 (phosphatidate, n-C18:0) (periplasm) (EC 3.1.1.4), encoded by pldA [EC55989_4298]. MetaNetX MNXR102994.
- 1-octadecanoyl-sn-glycerol 3-phosphate + H2O => Glycerol 3-phosphate + H+ + Octadecanoate (n-C18:0) in the periplasm. Lysophospholipase L1 (2-acylglycerophosphotidate, n-C18:0) (periplasm) (EC 3.1.1.5), encoded by tesA [EC55989_0507]. MetaNetX MNXR101146.
- H2O + 1,2-dioctadecanoyl-sn-glycerol 3-phosphate => 2-octadecanoyl-sn-glycerol 3-phosphate + Octadecanoate (n-C18:0) in the periplasm. Phospholipase A1 (phosphatidate, n-C18:0) (periplasm) (EC 3.1.1.32), encoded by pldA [EC55989_4298]. MetaNetX MNXR102972.
- H2O + Phosphatidylglycerol (dioctadecanoyl, n-C18:0) => 2-Acyl-sn-glycero-3-phosphoglycerol (n-C18:0) + H+ + Octadecanoate (n-C18:0) in the periplasm. Phospholipase A1 (phosphatidylglycerol, n-C18:0) (periplasm), encoded by pldA [EC55989_4298]. MetaNetX MNXR102986.
- H2O + Phosphatidylglycerol (dioctadecanoyl, n-C18:0) => 1-Acyl-sn-glycero-3-phosphoglycerol (n-C18:0) + H+ + Octadecanoate (n-C18:0) in the periplasm. Phospholipase A2 (phosphatidylglycerol, n-C18:0) (periplasm), encoded by pldA [EC55989_4298]. MetaNetX MNXR103008.
- 1-Acyl-sn-glycero-3-phosphoglycerol (n-C18:0) + H2O => Glycerophosphoglycerol + H+ + Octadecanoate (n-C18:0) in the periplasm. Lysophospholipase L1 (2-acylglycerophosphoglycerol, n-C18:0) (periplasm), encoded by tesA [EC55989_0507]. MetaNetX MNXR101160.
- 2 Phosphatidylglycerol (dioctadec-11-enoyl, n-C18:1) <=> Cardiolipin (tetraoctadec-11-enoyl, n-C18:1) + Glycerol in the periplasm. Cardiolipin synthase (periplasmic, n-C18:1), encoded by ybhO [EC55989_0833] or cls [EC55989_1346]. MetaNetX MNXR96788.
- Cardiolipin (tetraoctadec-11-enoyl, n-C18:1) + H2O => H+ + 1,2-dioctadec-11-enoyl-sn-glycerol 3-phosphate + Phosphatidylglycerol (dioctadec-11-enoyl, n-C18:1) in the periplasm. Cardiolipin hydrolase (periplasm, n-C18:1), no gene assigned. MetaNetX MNXR96780.
- H2O + 1,2-dioctadec-11-enoyl-sn-glycerol 3-phosphate => 1,2-Diacyl-sn-glycerol (dioctadec-11-enoyl, n-C18:1) + Phosphate in the periplasm. Phosphatidate phosphatase (periplasmic, n-C18:1), encoded by pgpB [EC55989_1439]. MetaNetX MNXR102356.
- H2O + 1,2-dioctadec-11-enoyl-sn-glycerol 3-phosphate => 1-octadec-11-enoyl-sn-glycerol 3-phosphate + H+ + Octadecenoate (n-C18:1) in the periplasm. Phospholipase A2 (phosphatidate, n-C18:1) (periplasm), encoded by pldA [EC55989_4298]. MetaNetX MNXR102995.
- 1-octadec-11-enoyl-sn-glycerol 3-phosphate + H2O => Glycerol 3-phosphate + H+ + Octadecenoate (n-C18:1) in the periplasm. Lysophospholipase L1 (2-acylglycerophosphotidate, n-C18:1) (periplasm), encoded by tesA [EC55989_0507]. MetaNetX MNXR101147.
- H2O + 1,2-dioctadec-11-enoyl-sn-glycerol 3-phosphate => 2-octadec-11-enoyl-sn-glycerol 3-phosphate + Octadecenoate (n-C18:1) in the periplasm. Phospholipase A1 (phosphatidate, n-C18:1) (periplasm), encoded by pldA [EC55989_4298]. MetaNetX MNXR102973.
- H2O + Phosphatidylglycerol (dioctadec-11-enoyl, n-C18:1) => 2-Acyl-sn-glycero-3-phosphoglycerol (n-C18:1) + H+ + Octadecenoate (n-C18:1) in the periplasm. Phospholipase A1 (phosphatidylglycerol, n-C18:1) (periplasm), encoded by pldA [EC55989_4298]. MetaNetX MNXR102987.
- H2O + Phosphatidylglycerol (dioctadec-11-enoyl, n-C18:1) => 1-Acyl-sn-glycero-3-phosphoglycerol (n-C18:1) + H+ + Octadecenoate (n-C18:1) in the periplasm. Phospholipase A2 (phosphatidylglycerol, n-C18:1) (periplasm), encoded by pldA [EC55989_4298]. MetaNetX MNXR103009.
- 1-Acyl-sn-glycero-3-phosphoglycerol (n-C18:1) + H2O => Glycerophosphoglycerol + H+ + Octadecenoate (n-C18:1) in the periplasm. Lysophospholipase L1 (2-acylglycerophosphoglycerol, n-C18:1) (periplasm), encoded by tesA [EC55989_0507]. MetaNetX MNXR101161.
- H2O + Phosphatidylglycerophosphate (ditetradecanoyl, n-C14:0) => Phosphatidylglycerol (ditetradecanoyl, n-C14:0) + Phosphate in the periplasm. Phosphatidylglycerol phosphate phosphatase (periplasm, n-C14:0), encoded by pgpA [EC55989_0428] or pgpB [EC55989_1439]. MetaNetX MNXR102561.
- H2O + Phosphatidylglycerophosphate (ditetradec-7-enoyl, n-C14:1) => Phosphatidylglycerol (ditetradec-7-enoyl, n-C14:1) + Phosphate in the periplasm. Phosphatidylglycerol phosphate phosphatase (periplasm, n-C14:1), encoded by pgpA [EC55989_0428] or pgpB [EC55989_1439]. MetaNetX MNXR102562.
- H2O + Phosphatidylglycerophosphate (dihexadecanoyl, n-C16:0) => Phosphatidylglycerol (dihexadecanoyl, n-C16:0) + Phosphate in the periplasm. Phosphatidylglycerol phosphate phosphatase (periplasm, n-C16:0) (EC 3.1.3.27), encoded by pgpA [EC55989_0428] or pgpB [EC55989_1439]. MetaNetX MNXR102563.
- H2O + Phosphatidylglycerophosphate (dihexadec-9-enoyl, n-C16:1) => Phosphatidylglycerol (dihexadec-9-enoyl, n-C16:1) + Phosphate in the periplasm. Phosphatidylglycerol phosphate phosphatase (periplasm, n-C16:1) (EC 3.1.3.27), encoded by pgpA [EC55989_0428] or pgpB [EC55989_1439]. MetaNetX MNXR102565.
- H2O + Phosphatidylglycerophosphate (dioctadecanoyl, n-C18:0) => Phosphatidylglycerol (dioctadecanoyl, n-C18:0) + Phosphate in the periplasm. Phosphatidylglycerol phosphate phosphatase (periplasm, n-C18:0) (EC 3.1.3.27), encoded by pgpA [EC55989_0428] or pgpB [EC55989_1439]. MetaNetX MNXR102566.
- H2O + Phosphatidylglycerophosphate (dioctadec-11-enoyl, n-C18:1) => Phosphatidylglycerol (dioctadec-11-enoyl, n-C18:1) + Phosphate in the periplasm. Phosphatidylglycerol phosphate phosphatase (periplasm, n-C18:1) (EC 3.1.3.27), encoded by pgpA [EC55989_0428] or pgpB [EC55989_1439]. MetaNetX MNXR102567.
- H2O + Phosphatidylethanolamine (dihexadec-9enoyl, n-C16:1) => 2-Acyl-sn-glycero-3-phosphoethanolamine (n-C16:1) + H+ + Hexadecenoate (n-C16:1) in the periplasm. Phospholipase A1 (phosphatidylethanolamine, n-C16:1) (periplasm), encoded by pldA [EC55989_4298]. MetaNetX MNXR102978.
- H2O + Phosphatidylethanolamine (dioctadecanoyl, n-C18:0) => 2-Acyl-sn-glycero-3-phosphoethanolamine (n-C18:0) + H+ + Octadecanoate (n-C18:0) in the periplasm. Phospholipase A1 (phosphatidylethanolamine, n-C18:0) (periplasm) (EC 3.1.1.32), encoded by pldA [EC55989_4298]. MetaNetX MNXR102979.
- H2O + Phosphatidylethanolamine (dioctadec-11-enoyl, n-C18:1) => 2-Acyl-sn-glycero-3-phosphoethanolamine (n-C18:1) + H+ + Octadecenoate (n-C18:1) in the periplasm. Phospholipase A1 (phosphatidylethanolamine, n-C18:1) (periplasm), encoded by pldA [EC55989_4298]. MetaNetX MNXR102980.
- H2O + Phosphatidylethanolamine (didodecanoyl, n-C12:0) => 1-Acyl-sn-glycero-3-phosphoethanolamine (n-C12:0) + Dodecanoate (n-C12:0) + H+ in the periplasm. Phospholipase A2 (phosphatidylethanolamine, n-C12:0) (periplasm), encoded by pldA [EC55989_4298]. MetaNetX MNXR102996.
- 1-Acyl-sn-glycero-3-phosphoethanolamine (n-C12:0) + H2O => Dodecanoate (n-C12:0) + Sn-Glycero-3-phosphoethanolamine + H+ in the periplasm. Lysophospholipase L1 (2-acylglycerophosphoethanolamine, n-C12:0) (periplasm), encoded by tesA [EC55989_0507]. MetaNetX MNXR101148.
- Sn-Glycero-3-phosphoethanolamine + H2O => Ethanolamine + Glycerol 3-phosphate + H+ in the periplasm. Glycerophosphodiester phosphodiesterase (Glycerophosphoethanolamine) (EC 3.1.4.46, 3.1.4.2), encoded by glpQ [EC55989_2488]. Rhea 29320, 29322; KEGG R01470; MetaNetX MNXR100411.
- H2O + Phosphatidylethanolamine (ditetradecanoyl, n-C14:0) => 1-Acyl-sn-glycero-3-phosphoethanolamine (n-C14:0) + H+ + Tetradecanoate (n-C14:0) in the periplasm. Phospholipase A2 (phosphatidylethanolamine, n-C14:0) (periplasm), encoded by pldA [EC55989_4298]. MetaNetX MNXR102997.
- 1-Acyl-sn-glycero-3-phosphoethanolamine (n-C14:0) + H2O => Sn-Glycero-3-phosphoethanolamine + H+ + Tetradecanoate (n-C14:0) in the periplasm. Lysophospholipase L1 (2-acylglycerophosphoethanolamine, n-C14:0) (periplasm), encoded by tesA [EC55989_0507]. MetaNetX MNXR101149.
- H2O + Phosphatidylethanolamine (ditetradec-7-enoyl, n-C14:1) => 1-Acyl-sn-glycero-3-phosphoethanolamine (n-C14:1) + H+ + Tetradecenoate (n-C14:1) in the periplasm. Phospholipase A2 (phosphatidylethanolamine, n-C14:1) (periplasm), encoded by pldA [EC55989_4298]. MetaNetX MNXR102998.
- 1-Acyl-sn-glycero-3-phosphoethanolamine (n-C14:1) + H2O => Sn-Glycero-3-phosphoethanolamine + H+ + Tetradecenoate (n-C14:1) in the periplasm. Lysophospholipase L1 (2-acylglycerophosphoethanolamine, n-C14:1) (periplasm), encoded by tesA [EC55989_0507]. MetaNetX MNXR101150.
- H2O + Phosphatidylethanolamine (dihexadecanoyl, n-C16:0) => 1-Acyl-sn-glycero-3-phosphoethanolamine (n-C16:0) + H+ + Hexadecanoate (n-C16:0) in the periplasm. Phospholipase A2 (phosphatidylethanolamine, n-C16:0) (periplasm), encoded by pldA [EC55989_4298]. MetaNetX MNXR102999.
- 1-Acyl-sn-glycero-3-phosphoethanolamine (n-C16:0) + H2O => Sn-Glycero-3-phosphoethanolamine + H+ + Hexadecanoate (n-C16:0) in the periplasm. Lysophospholipase L1 (2-acylglycerophosphoethanolamine, n-C16:0) (periplasm), encoded by tesA [EC55989_0507]. Rhea 40891, 40893; MetaNetX MNXR101151.
- H2O + Phosphatidylethanolamine (dihexadec-9enoyl, n-C16:1) => 1-Acyl-sn-glycero-3-phosphoethanolamine (n-C16:1) + H+ + Hexadecenoate (n-C16:1) in the periplasm. Phospholipase A2 (phosphatidylethanolamine, n-C16:1) (periplasm), encoded by pldA [EC55989_4298]. MetaNetX MNXR103000.
- 1-Acyl-sn-glycero-3-phosphoethanolamine (n-C16:1) + H2O => Sn-Glycero-3-phosphoethanolamine + H+ + Hexadecenoate (n-C16:1) in the periplasm. Lysophospholipase L1 (2-acylglycerophosphoethanolamine, n-C16:1) (periplasm), encoded by tesA [EC55989_0507]. MetaNetX MNXR101152.
- H2O + Phosphatidylethanolamine (dioctadecanoyl, n-C18:0) => 1-Acyl-sn-glycero-3-phosphoethanolamine (n-C18:0) + H+ + Octadecanoate (n-C18:0) in the periplasm. Phospholipase A2 (phosphatidylethanolamine, n-C18:0) (periplasm), encoded by pldA [EC55989_4298]. MetaNetX MNXR143296.
- 1-Acyl-sn-glycero-3-phosphoethanolamine (n-C18:0) + H2O => Sn-Glycero-3-phosphoethanolamine + H+ + Octadecanoate (n-C18:0) in the periplasm. Lysophospholipase L1 (2-acylglycerophosphoethanolamine, n-C18:0) (periplasm), encoded by tesA [EC55989_0507]. MetaNetX MNXR143196.
- H2O + Phosphatidylethanolamine (dioctadec-11-enoyl, n-C18:1) => 1-Acyl-sn-glycero-3-phosphoethanolamine (n-C18:1) + H+ + Octadecenoate (n-C18:1) in the periplasm. Phospholipase A2 (phosphatidylethanolamine, n-C18:1) (periplasm), encoded by pldA [EC55989_4298]. MetaNetX MNXR103002.
- 1-Acyl-sn-glycero-3-phosphoethanolamine (n-C18:1) + H2O => Sn-Glycero-3-phosphoethanolamine + H+ + Octadecenoate (n-C18:1) in the periplasm. Lysophospholipase L1 (2-acylglycerophosphoethanolamine, n-C18:1) (periplasm), encoded by tesA [EC55989_0507]. MetaNetX MNXR101154.
- H2O + Phosphatidylethanolamine (didodecanoyl, n-C12:0) => 2-Acyl-sn-glycero-3-phosphoethanolamine (n-C12:0) + Dodecanoate (n-C12:0) + H+ in the periplasm. Phospholipase A1 (phosphatidylethanolamine, n-C12:0) (periplasm), encoded by pldA [EC55989_4298]. MetaNetX MNXR102974.
- H2O + Phosphatidylethanolamine (ditetradecanoyl, n-C14:0) => 2-Acyl-sn-glycero-3-phosphoethanolamine (n-C14:0) + H+ + Tetradecanoate (n-C14:0) in the periplasm. Phospholipase A1 (phosphatidylethanolamine, n-C14:0) (periplasm), encoded by pldA [EC55989_4298]. MetaNetX MNXR102975.
- H2O + Phosphatidylethanolamine (ditetradec-7-enoyl, n-C14:1) => 2-Acyl-sn-glycero-3-phosphoethanolamine (n-C14:1) + H+ + Tetradecenoate (n-C14:1) in the periplasm. Phospholipase A1 (phosphatidylethanolamine, n-C14:1) (periplasm), encoded by pldA [EC55989_4298]. MetaNetX MNXR102976.
- H2O + Phosphatidylethanolamine (dihexadecanoyl, n-C16:0) => 2-Acyl-sn-glycero-3-phosphoethanolamine (n-C16:0) + H+ + Hexadecanoate (n-C16:0) in the periplasm. Phospholipase A1 (phosphatidylethanolamine, n-C16:0) (periplasm) (EC 3.1.1.32), encoded by pldA [EC55989_4298]. MetaNetX MNXR102977.